TCP11L1 (Homo sapiens): relations recorded in Comparative Toxicogenomics Database
Gene-to-gene relations here were derived automatically, often by joining two papers through a shared chemical. They need not mean that one gene acts on the other.

TCP11L1 has its expression controlled by NOG [PMID 27188386].
TCP11L1 has its state changed by CXCL8 [PMID 25435355, 28238931]; HSPA1A [PMID 25435355, 31730894]; OGA.
TCP11L1 is affected by (-)-epigallocatechin 3-gallate [PMID 22079256]; 4,4'-sulfonyldiphenol [PMID 31601247]; CGP 52608 [PMID 28238834]; aflatoxin B1 [PMID 20106945, 27153756]; beauvericin [PMID 32407736]; benzo[a]pyrene [PMID 21632981, 25435355, 26238291, 27901495]; benzo[a]pyrene diol epoxide I [PMID 26238291]; bisphenol A [PMID 33376534]; cobalt dichloride [PMID 19320972]; coumarin [PMID 35688186]; cyclosporin A [PMID 25562108]; dorsomorphin [PMID 27188386]; doxorubicin [PMID 29803840]; enniatin [PMID 32407736]; enzyme inhibitor [PMID 23301498]; ethyl methanesulfonate [PMID 23649840]; fragrance [PMID 24768652]; methyl methanesulfonate [PMID 23649840, 26011545]; methylmercury chloride [PMID 28001369]; paracetamol [PMID 22230336]; potassium chromate [PMID 22079256]; quercetin [PMID 21632981]; silicon dioxide [PMID 25351596]; sulforaphane [PMID 31838189]; valproic acid [PMID 23179753, 26272509, 27188386].
TCP11L1 is in a complex with RORA.